9-Fluoro-17beta-hydroxy-6alpha,17-dimethylandrost-4-ene-3,11-dione
KEGG compound C15091

Properties
  Formula: C21H29FO3
  Exact mass: 348.2101
  Mol weight: 348.45

Cross-references
  PubChem: 17396088
  ChEBI: 79610
  J-GLOBAL: J2.792.536G
